# Azipramine hydrochloride (USAN)
KEGG drug D03038

Properties
Formula: C26H26N2. HCl
Exact mass: 402.1863
Mol weight: 402.96

Efficacy
Antidepressant

Class
Neuropsychiatric agent
DG01728  Tricyclic antidepressant

Classification
Drug groups > Neuropsychiatric agent > DG01728  Tricyclic antidepressant

Cross-references
CAS: 57529-83-6
PubChem: 17397193
LigandBox: D03038
J-GLOBAL: J243.891G
